coniferaldehyde
Mus musculus, Comparative Toxicogenomics Database, MeSH C075384

Coniferaldehyde results in increased expression of protein:
- Gsr, Hmox1, Nfe2l2, Nqo1 (PMID 26275128)

Interactions in context:
- coniferaldehyde inhibits the reaction [lipopolysaccharide, Escherichia coli O111 B4 results in increased phosphorylation of JAK2 protein] (PMID 27378624)
- coniferaldehyde inhibits the reaction [lipopolysaccharide, Escherichia coli O111 B4 results in increased expression of NOS2 mRNA] (PMID 27378624)
- coniferaldehyde inhibits the reaction [lipopolysaccharide, Escherichia coli O111 B4 results in increased expression of NOS2 protein] (PMID 27378624)
- coniferaldehyde inhibits the reaction [lipopolysaccharide, Escherichia coli O111 B4 affects the localization of STAT1 protein modified form] (PMID 27378624)
- coniferaldehyde inhibits the reaction [lipopolysaccharide, Escherichia coli O111 B4 results in increased phosphorylation of STAT1 protein] (PMID 27378624)

Effects on cell and tissue processes:
- coniferaldehyde inhibits the reaction [Tetradecanoylphorbol Acetate results in increased leukocyte migration involved in inflammatory response], in Ear (PMID 27378624)
- coniferaldehyde inhibits the reaction [lipopolysaccharide, Escherichia coli O111 B4 results in increased nitric oxide biosynthetic process], in RAW 264.7 Cells (PMID 27378624)
